Organism: Homo sapiens
Source: PhosphoSitePlus regulatory sites

Modified sites with a known effect (1):
- S36 phosphorylation: YLKRPPEsPPIVEEW | domain RAM | function: protein degradation; ubiquitination | PMID 27452456

Protein: RAMAC (RNA guanine-7 methyltransferase activating subunit)
Protein type: RNA processing
UniProt: Q9BTL3
